Gatifloxacin
Homo sapiens, Comparative Toxicogenomics Database, MeSH D000077734

Gatifloxacin results in increased expression of mRNA:
- GCG, PCSK1 (PMID 23200776)

Gatifloxacin results in increased secretion of protein:
- GCG (PMID 23200776)

Interactions in context:
- Diazoxide inhibits the reaction [Gatifloxacin results in increased secretion of GCG protein] (PMID 23200776)
- Gatifloxacin binds to and results in decreased activity of KCNH2 protein (PMID 34058295)
- [Gatifloxacin binds to and results in decreased activity of KCNH2 protein] which results in decreased export of Potassium (PMID 34058295)

Effects on cell and tissue processes:
- Gatifloxacin results in decreased hexokinase activity, in Erythrocytes (PMID 28266800)
- [Gatifloxacin binds to and results in decreased activity of KCNH2 protein] which results in decreased membrane repolarization, in HEK293 Cells (PMID 34058295)
